MNXR206187: reaction in the MetaNetX namespace

Reaction: (1R,2S)-naphthalene 1,2-oxide (MNXM3390) [side 1] = (1R,2S)-naphthalene 1,2-oxide (MNXM3390) [side 2]
Mass and charge balanced. Transport between compartments.
Compounds:
- (1R,2S)-naphthalene 1,2-oxide (MNXM3390; chebi:33998), C10H8O, charge 0, SMILES C1=CC=C2C(=C1)C=C[C@@H]1O[C@H]21

The same reaction in each source database:
- VMH ONPTHLte: naphthalene epoxide [extracellular] => naphthalene epoxide [cytosol]
